3-nitrofluoranthene
Danio rerio, Comparative Toxicogenomics Database, MeSH C033643

3-nitrofluoranthene results in increased expression of mRNA:
- cyp1a (PMID 28186253)

3-nitrofluoranthene results in increased expression of protein:
- cyp1a (PMID 29094189)

Interactions in context:
- 3-nitrofluoranthene binds to and results in increased activity of AHR1A protein (PMID 28186253)
- 3-nitrofluoranthene binds to and results in increased activity of AHR1B protein (PMID 28186253)
- 3-nitrofluoranthene binds to and results in increased activity of AHR2 protein (PMID 28186253)

Effects on cell and tissue processes:
- [3-nitrofluoranthene affects larval development] which affects circulatory system development, in Body Regions (PMID 29094189)
- 3-nitrofluoranthene affects embryo development, in Embryo, Nonmammalian (PMID 29094189)
- 3-nitrofluoranthene affects larval development, in Body Regions (PMID 29094189)
- 3-nitrofluoranthene affects regulation of embryonic development, in Embryo, Nonmammalian (PMID 28186253)
